4-Carboxy-4'-Sulfoazobenzene degradation pathway (EAWAG Biocatalysis/Biodegradation Database)

The following pathway describes the metabolic breakdown of 4-Carboxy-4'-Sulfoazobenzene utilizing a bacterial strain (S5) adapted from Hydrogenophaga palleronii S1. Though it is generally thought that azo dyes are degraded only anaerobically, there have been recent reports to suggest otherwise. This is the first aerobic bacterial stain, however, reported to utilize an azo dye as its sole source of carbon and energy (Blumel et al., 1998).
Organisms known to start this pathway: Agaricus bisporus; Hydrogenophaga palleroni.

Reactions in order from the starting compound:
1. 4-carboxy-4'-sulfoazobenzene reductase (EC 1.7.1.-): 4-Carboxy-4'-sulfoazobenzene + 4H+ + 4e- => 4-Aminobenzenesulfonate + 4-Aminobenzoate; rule bt0146: Diazene to RNH2 + R'NH2; reference: Blumel S, Contzen M, Lutz M, Stolz A, Knackmuss HJ. Appl Environ Microbiol (1998) 64(6): 2315-7.
2. 4-aminobenzoate 3,4-dioxygenase (deaminating) (EC 1.14.12.-): 4-Aminobenzoate + NAD(P)H + H+ + O2 => 3,4-Dihydroxybenzoate + NAD(P)+ + NH3; rule bt0065: 1-Amino-2-unsubstituted aromatic to vic-Dihydroxyaromatic + Amine; reference: Blumel S, Contzen M, Lutz M, Stolz A, Knackmuss HJ. Appl Environ Microbiol (1998) 64(6): 2315-7.
3. 4-aminobenzoate hydroxylase (EC 1.14.13.27): 4-Aminobenzoate + NAD(P)H + O2 + 2 H+ => p-Aminophenol + NAD(P)+ + H2O + CO2; rule bt0343: p-Hydroxybenzoate derivative to 1,4-Dihydroxybenzenoid; reference: Tsuji H, Ogawa T, Bando N, Sasaoka K. J Biol Chem (1986) 261(28): 13203-9.

Text map:
                                        4-Carboxy-4'-sulfoazobenzene
                                          Hydrogenophaga palleroni
                                                 Strain S5
                                                     |
                                                     |
                                                     | 4-Carboxy-4'-sulfoazobenzene
                                                     | reductase
                                                     |
        Agaricus bisporus                            V
                --------------    4-Aminobenzoate    +     4-Aminobenzenesulfonate
                |                         |                           |
                |                         |                           |
4-aminobenzoate |         4-aminobenzoate |                           | 4-aminobenzenesulfonate
    hydroxylase |         3,4-dioxygenase |                           | 3,4-dioxygenase
                |           (deaminating) |                           | (deaminating)
                |                         |                           |
                V                         V                           V
         p-Aminophenol          3,4-Dihydroxybenzoate          4-Sulfocatechol
                |                         |                           |
                |                         |                           |
                |                         |                           | protocatechuate
                |                         |                           | 3,4 dioxygenase typeII
                |                         |                           |
                V                         V                           |
              to the                    to the                        V
             Parathion            2,4-Diclorobenzoate         3-Sulfomuconate
              Pathway                   Pathway                       |
                                                                      |
                                                                      | 3-carboxymuconate
                                                                      | cycloisomerase typeII
                                                                      |
                                                                      V
                                                               4-Sulfolactone
                                                                      |
                                                                      |
                                                                      | sulfolactone hydrolase
                                                                      |
                                                                      |
                                                                      V
                                                                Maleylacetate
                                                                      |
                                                                      |
                                                                      |
                                                                      |
                                                                      |
                                                                      V
                                                                   to the
                                                                Chlorobeneze
                                                                  Pathway